Chromosome and Associated Proteins (part 2 of 3)
KEGG BRITE hierarchy ko03036

Eukaryotic type
    K19413 KDM1B, AOF1, LSD2; [histone H3]-N6,N6-dimethyl-L-lysine4 FAD-dependent demethylase [EC:1.14.99.66]
    K10276 FBXL10_11, KDM2; F-box and leucine-rich repeat protein 10/11 [EC:1.14.11.27]
    K15601 KDM3; [histone H3]-dimethyl-L-lysine9 demethylase [EC:1.14.11.65]
    K06709 KDM4, JMJD2, JHDM3; [histone H3]-trimethyl-L-lysine9/36 demethylase [EC:1.14.11.66 1.14.11.69]
    K11446 KDM5, JARID1; [histone H3]-trimethyl-L-lysine4 demethylase [EC:1.14.11.67]
    K11447 UTX, KDM6A; lysine-specific demethylase 6A [EC:1.14.11.68]
    K11448 KDM6B, JMJD3; lysine-specific demethylase 6B [EC:1.14.11.68]
    K23742 UTY, KDM6C; lysine-specific demethylase 6C [EC:1.14.11.68]
    K11445 KDM7A, JHDM1D; [histone H3]-dimethyl-L-lysine9 demethylase [EC:1.14.11.65 1.14.11.-]
    K10277 KDM8, JMJD5; [protein]-arginine 3-hydroxylase / protease [EC:1.14.11.73 3.4.-.-]
    K22610 RSBN1, KDM9; lysine-specific demethylase 9 [EC:1.14.11.-]
    K00478 HR; [histone H3]-dimethyl-L-lysine9 demethylase [EC:1.14.11.65]
    K19414 PHF2, JHDM1E; lysine-specific demethylase PHF2 [EC:1.14.11.-]
    K19415 PHF8, JHDM1F; [histone H3]-dimethyl-L-lysine9 demethylase [EC:1.14.11.65 1.14.11.-]
    K16914 RIOX1, NO66; protein-L-histidine (3S)-3-hydroxylase / [histone H3]-trimethyl-L-lysine4/36 demethylase [EC:1.14.11.79 1.14.11.67 1.14.11.69]
    K21760 RIOX2, MINA; protein-L-histidine (3S)-3-hydroxylase / [histone H3]-trimethyl-L-lysine9 demethylase [EC:1.14.11.79 1.14.11.66]
    K19799 RPH1; DNA damage-responsive transcriptional repressor / [histone H3]-trimethyl-L-lysine36 demethylase [EC:1.14.11.69]
    K11449 JMJD1C; jumonji domain-containing protein 1C [EC:1.14.11.-]
    K11323 JMJD6; histone arginine demethylase JMJD6 [EC:1.14.11.-]
    K19219 JMJD7; peptidyl-lysine (3S)-dioxygenase / protease [EC:1.14.11.63 3.4.-.-]
    K11478 JARID2, JMJ; protein Jumonji
    K24309 TET2_3; methylcytosine dioxygenase TET2/3 [EC:1.14.11.80]
    K24444 JMJ30; [histone H3]-dimethyl/trimethyl-L-lysine36 demethylase [EC:1.14.11.27 1.14.11.-]
  Polycomb repressive complex (PRC) and associated proteins
    Canonical PRC1 (PRC1.2/1.4)
      K10695 RNF1_2; E3 ubiquitin-protein ligase RNF1/2 [EC:2.3.2.27]
      K11460 PCGF2, RNF110; polycomb group RING finger protein 2
      K11459 PCGF4, BMI1; polycomb group RING finger protein 4
      K11451 CBX2; chromobox protein 2
      K11452 CBX4, PC2; E3 SUMO-protein ligase CBX4 [EC:2.3.2.-]
      K11453 CBX6; chromobox protein 6
      K11454 CBX7; chromobox protein 7
      K11455 CBX8, PC3; chromobox protein 8
      K11456 PHC1, EDR1; polyhomeotic-like protein 1
      K11457 PHC2, EDR2; polyhomeotic-like protein 2
      K11458 PHC3, EDR3; polyhomeotic-like protein 3
      PRC1.4 specific proteins
        K11464 SCML1; sex comb on midleg-like protein 1
        K11465 SCML2; sex comb on midleg-like protein 2
        K11461 SCMH1; polycomb protein SCMH1
        K26269 SFMBT; scm-like with four MBT domains protein
    Noncanonical PRC1 (PRC1.1)
      K10695 RNF1_2; E3 ubiquitin-protein ligase RNF1/2 [EC:2.3.2.27]
      K11487 PCGF1, NSPC1; polycomb group RING finger protein 1
      K11469 RYBP; RING1 and YY1-binding protein
      K11468 YAF2; YY1-associated factor 2
      K10276 FBXL10_11, KDM2; F-box and leucine-rich repeat protein 10/11 [EC:1.14.11.27]
      K23215 BCOR; bcl-6 corepressor
      K26199 BCORL1; BCL-6 corepressor-like protein 1
      K03094 SKP1, CBF3D; S-phase kinase-associated protein 1
    Noncanonical PRC1 (PRC1.3/1.5)
      K10695 RNF1_2; E3 ubiquitin-protein ligase RNF1/2 [EC:2.3.2.27]
      K11488 PCGF3; polycomb group RING finger protein 3
      K11489 PCGF5; polycomb group RING finger protein 5
      K11469 RYBP; RING1 and YY1-binding protein
      K11468 YAF2; YY1-associated factor 2
      K03115 CSNK2B; casein kinase II subunit beta
      K23214 AUTS2; autism susceptibility gene 2 protein
      K26253 FBRS; fibrosin-1
      K26254 FBRSL1; fibrosin-1-like protein
      K11805 DCAF7, HAN11; DDB1- and CUL4-associated factor 7
    Noncanonical PRC1 (PRC1.6)
      K10695 RNF1_2; E3 ubiquitin-protein ligase RNF1/2 [EC:2.3.2.27]
      K11470 PCGF6, MBLR; polycomb group RING finger protein 6
      K11469 RYBP; RING1 and YY1-binding protein
      K11468 YAF2; YY1-associated factor 2
      K09390 E2F6; transcription factor E2F6
      K04683 TFDP1; transcription factor Dp-1
      K04453 MAX; Max protein
      K23399 MGA; MAX gene-associated protein
      K29250 L3MBTL2; lethal(3)malignant brain tumor-like protein 2
      K11586 CBX3, HP1G; chromobox protein 3
      K14963 WDR5, SWD3, CPS30; COMPASS component SWD3
      K06067 HDAC1_2; histone deacetylase 1/2 [EC:3.5.1.98]
    PRC2.1
      K17451 EZH1; [histone H3]-lysine27 N-trimethyltransferase EZH1 [EC:2.1.1.356]
      K11430 EZH2; [histone H3]-lysine27 N-trimethyltransferase EZH2 [EC:2.1.1.356]
      K11462 EED; polycomb protein EED
      K11463 SUZ12; polycomb protein SUZ12
      K10752 RBBP4, HAT2, CAF1, MIS16; histone-binding protein RBBP4
      K11659 RBBP7; histone-binding protein RBBP7
      K11467 PHF1, PCL1; PHD finger protein 1
      K11485 MTF2, PCL2; metal regulatory transcription factor 2
      K11486 PHF19, PCL3; PHD finger protein 19
      K26259 EPOP; elongin BC and Polycomb repressive complex 2-associated protein
      K28744 SKIDA1; SKI/DACH domain-containing protein 1
      K26260 LCOR; ligand-dependent corepressor
    PRC2.2
      K17451 EZH1; [histone H3]-lysine27 N-trimethyltransferase EZH1 [EC:2.1.1.356]
      K11430 EZH2; [histone H3]-lysine27 N-trimethyltransferase EZH2 [EC:2.1.1.356]
      K11462 EED; polycomb protein EED
      K11463 SUZ12; polycomb protein SUZ12
      K10752 RBBP4, HAT2, CAF1, MIS16; histone-binding protein RBBP4
      K11659 RBBP7; histone-binding protein RBBP7
      K17452 AEBP2; zinc finger protein AEBP2
      K11478 JARID2, JMJ; protein Jumonji
    PR-DUB complex
      K08588 BAP1, UCHL2; ubiquitin carboxyl-terminal hydrolase BAP1 [EC:3.4.19.12]
      K11471 ASXL; additional sex combs-like protein
      K09667 OGT; protein O-GlcNAc transferase [EC:2.4.1.255]
      K14966 HCFC1; host cell factor 1
      K09201 YY; transcription factor YY
      K23219 MBD5; methyl-CpG-binding domain protein 5
      K26585 MBD6; methyl-CpG-binding domain protein 6
      K09404 FOXK; forkhead box protein K
    Other PRC associated proteins
      K11466 SCML4; sex comb on midleg-like protein 4
      K26266 SAMD1; sterile alpha motif domain-containing protein 1
      K27571 SAMD7; sterile alpha motif domain-containing protein 7
      K27582 SAMD11; sterile alpha motif domain-containing protein 11
      K26267 SAP30BP; SAP30-binding protein
      K28931 CRAMP1, CRM; protein cramped
      K26258 tay; tay bridge
  Sir proteins
    K11120 SIR1; regulatory protein SIR1
    K11121 SIR2; NAD-dependent protein deacetylase SIR2 [EC:2.3.1.286]
    K11122 SIR3; regulatory protein SIR3
    K11123 SIR4; regulatory protein SIR4
  Other histone modification proteins
    K00541 NNMT; nicotinamide N-methyltransferase [EC:2.1.1.1]
    K18404 TDRD3; tudor domain-containing protein 3
    K10638 UHRF1, NP95; E3 ubiquitin-protein ligase UHRF1 [EC:2.3.2.27]
    K21870 BANF; barrier-to-autointegration factor
    K22611 SART3, TIP110; spliceosome associated factor 3, U4/U6 recycling protein
    K23216 SETD5; SET domain-containing protein 5
    K23217 SETBP1; SET-binding protein
    K23218 ZMYND11, BS69; zinc finger MYND domain-containing protein 11
    K22832 GAS1; 1,3-beta-glucanosyltransferase GAS1 [EC:2.4.1.-]
    K22833 GAS2; 1,3-beta-glucanosyltransferase GAS2 [EC:2.4.1.-]
    K22834 GAS3; 1,3-beta-glucanosyltransferase GAS3 [EC:2.4.1.-]
    K22835 GAS4; 1,3-beta-glucanosyltransferase GAS4 [EC:2.4.1.-]
    K22836 GAS5; 1,3-beta-glucanosyltransferase GAS5 [EC:2.4.1.-]
    K23399 MGA; MAX gene-associated protein
    K23407 GATAD1; GATA zinc finger domain-containing protein 1
    K24550 BCAS3; breast carcinoma-amplified sequence 3
    K24688 ZCWPW1; zinc finger CW-type PWWP domain protein 1
    K24690 ZCWPW2; zinc finger CW-type PWWP domain protein 2
    K24752 WDR70; WD repeat-containing protein 70
    K25100 SPEN, SHARP, MINT; Msx2-interacting protein
    K26250 HPF1; histone PARylation factor 1
    K26537 UXT; protein UXT
    K27473 PHF13; PHD finger protein 13
    K27397 PHF14; PHD finger protein 14
    K27702 SPIN; spindlin
    K27703 SPINDOC; spindlin interactor and repressor of chromatin-binding protein
    K27999 ZNF808; zinc finger protein 808
    K28101 COPRS; coordinator of PRMT5 and differentiation stimulator
    K28425 RCCD1; RCC1 domain-containing protein 1
    K28989 DPPA2_4; developmental pluripotency-associated protein 2/4
    K28990 DPPA3; developmental pluripotency-associated protein 3
    K29158 CLAMP; transcription factor Clamp
    K29159 ZLD; transcription factor Zelda
Chromosome condensation proteins
  Condensin I
    K06674 SMC2; structural maintenance of chromosome 2
    K06675 SMC4; structural maintenance of chromosome 4
    K06676 BRRN1, BRN1, CAPH; condensin complex subunit 2
    K06677 YCS4, CNAP1, CAPD2; condensin complex subunit 1
    K06678 YCG1, CAPG; condensin complex subunit 3
  Condensin II
    K06674 SMC2; structural maintenance of chromosome 2
    K06675 SMC4; structural maintenance of chromosome 4
    K11490 NCAPH2; condensin-2 complex subunit H2
    K11491 NCAPD3; condensin-2 complex subunit D3
    K11492 NCAPG2, LUZP5; condensin-2 complex subunit G2
  Other regulators of chromosome condensation
    K03164 TOP2; DNA topoisomerase II [EC:5.6.2.2]
    K11493 RCC1; regulator of chromosome condensation
    K11494 RCBTB; RCC1 and BTB domain-containing protein
    K29004 SRBD1; S1 RNA-binding domain-containing protein 1
Centromeric chromatin formation proteins
  Kinetochore proteins
    Centromere proteins
      K11495 CENPA; histone H3-like centromeric protein A
      K11496 CENPB; centromere protein B
      K11497 CENPC; centromere protein C
      K11498 CENPE, KIF10; centromeric protein E
      K11499 CENPF; centromere protein F
      K11500 CENPH; centromere protein H
      K11501 CENPI; centromere protein I
      K11502 CENPJ; centromere protein J
      K11503 CENPK; centromere protein K
      K11504 CENPL; centromere protein L
      K11505 CENPM; centromere protein M
      K11506 CENPN; centromere protein N
      K11507 CENPO; centromere protein O
      K11508 CENPP; centromere protein P
      K11509 CENPQ; centromere protein Q
      K11510 ITGB3BP, CENPR; centromere protein R
      K11511 APITD1, CENPS, MHF1; centromere protein S
      K11512 CENPT; centromere protein T
      K11513 MLF1IP, CENPU; centromere protein U
      K27583 CENPV; centromere protein V
      K26091 CENPW; centromere protein W
    CPC (chromosomal passenger complex)
      K08731 BIRC5; baculoviral IAP repeat-containing protein 5
      K11514 CDCA8; Borealin
      K11515 INCENP; inner centromere protein
      K11479 AURKB; aurora kinase B [EC:2.7.11.1]
      K28000 JTB; protein JTB
      K29262 BIR1; chromosomal passenger complex protein BIR1
      K29263 PIC1; inner centromere protein PIC1
    KMN network proteins
      K11542 CASC5, KNL1; protein CASC5
      MIS12 complex
        K11543 MIS12; kinetochore-associated protein MIS12
        K11544 DSN1; kinetochore-associated protein DSN1
        K11545 NSL1, MIS14, DC8; kinetochore-associated protein NSL1
        K11546 PMF1; polyamine-modulated factor 1
      NDC80 complex
        K11547 NDC80, HEC1, TID3; kinetochore protein NDC80
        K11548 NUF2, CDCA1; kinetochore protein Nuf2
        K11549 SPBC24, SPC24; kinetochore protein Spc24, animal type
        K11550 SPBC25, SPC25; kinetochore protein Spc25, animal type
    Mis6 complex
      K11501 CENPI; centromere protein I
      K11497 CENPC; centromere protein C
      K11551 MIS15, CHL4; central kinetochore subunit Mis15/CHL4
      K11552 MAL2, MCM21; central kinetochore subunit Mal2/MCM21
      K11553 DAD1; DASH complex subunit DAD1
      K11696 CNL2; centromere-localized protein 2
      K11697 FTA7, CNL3; kinetochore protein Fta7
      K11698 SIM4; centromere protein Sim4
    COMA complex
      K11554 CTF19; central kinetochore subunit CTF19
      K11555 OKP1; central kinetochore subunit OKP1
      K11552 MAL2, MCM21; central kinetochore subunit Mal2/MCM21
      K11556 AME1; central kinetochore subunit AME1
    NMS complex
      NDC80 complex
        K11547 NDC80, HEC1, TID3; kinetochore protein NDC80
        K11548 NUF2, CDCA1; kinetochore protein Nuf2
        K11557 SPC24; kinetochore protein Spc24, fungi type
        K11558 SPC25; kinetochore protein Spc25, fungi type
      MIND kinetochore complex
        K11559 mis12, MTW1; kinetochore protein Mis12/MTW1
        K11560 mis13, DSN1; kinetochore protein Mis13/DSN1
        K11561 mis14, NSL1; kinetochor protein Mis14/NSL1
        K11562 NNF1; kinetochore protein NNF1
      K11563 SPC7, SPC105; kinetochore protein Spc7/SPC105
    MIS16-MIS18 complex
      K10752 RBBP4, HAT2, CAF1, MIS16; histone-binding protein RBBP4
      K11564 MIS18, FASP1; kinetochore protein Mis18
      K11565 OIP5; opa-interacting protein 5
    DASH complex
      K11566 ASK1; DASH complex subunit ASK1
      K11553 DAD1; DASH complex subunit DAD1
      K11567 DAD2, HSK1; DASH complex subunit DAD2
      K11568 DAD3; DASH complex subunit DAD3
      K11569 DAD4, HSK2; DASH complex subunit DAD4
      K02307 DAM1; DASH complex subunit DAM1
      K11570 DUO1; DASH complex subunit DUO1
      K11571 HSK3; DASH complex subunit HSK3
      K11572 SPC19; DASH complex subunit SPC19
      K11573 SPC34; DASH complex subunit SPC34
    CBF3 complex
      K11574 CBF2, CBF3A, CTF14; centromere DNA-binding protein complex CBF3 subunit A
      K11575 CEP3, CBF3B; centromere DNA-binding protein complex CBF3 subunit B
      K11576 CTF13, CBF3C; centromere DNA-binding protein complex CBF3 subunit C
      K03094 SKP1, CBF3D; S-phase kinase-associated protein 1
    Others
      K26092 HJURP; holliday junction recognition protein
      K27273 BOD1; biorientation of chromosomes in cell division protein 1
  SAC (spindle assembly checkpoint) factors
    Core SAC proteins
      K06679 MAD1; mitotic spindle assembly checkpoint protein MAD1
      K02537 MAD2; mitotic spindle assembly checkpoint protein MAD2
      K13728 MAD2L2; mitotic spindle assembly checkpoint protein MAD2B
      K06637 BUB1B, BUBR1, MAD3L; mitotic checkpoint serine/threonine-protein kinase BUB1 beta [EC:2.7.11.1]
      K02178 BUB1; checkpoint serine/threonine-protein kinase [EC:2.7.11.1]
      K02180 BUB3; cell cycle arrest protein BUB3
    Motor proteins
      K11498 CENPE, KIF10; centromeric protein E
      RZZ complex
        K11577 KNTC1, ROD; kinetochore-associated protein 1
        K11578 ZW10, DSL1; protein transport protein DSL1/ZW10
        K11579 ZWILCH; protein zwilch
      Dynein complex
        K10413 DYNC1H; dynein cytoplasmic 1 heavy chain
        K10414 DYNC2H, DNCH2; dynein cytoplasmic 2 heavy chain
        K10415 DYNC1I, DNCI; dynein cytoplasmic 1 intermediate chain
        K10416 DYNC1LI, DNCLI; dynein cytoplasmic 1 light intermediate chain
        K10417 DYNC2LI; dynein cytoplasmic 2 light intermediate chain
      K10393 KIF2_24, MCAK; kinesin family member 2/24
    Protein kinases
      K11479 AURKB; aurora kinase B [EC:2.7.11.1]
      K11480 AURKC; aurora kinase C [EC:2.7.11.1]
      K08866 TTK, MPS1; serine/threonine-protein kinase TTK/MPS1 [EC:2.7.12.1]
      K04371 ERK, MAPK1_3; mitogen-activated protein kinase 1/3 [EC:2.7.11.24]
      K06631 PLK1; polo-like kinase 1 [EC:2.7.11.21]
      K20872 NEK2; serine/threonine-protein kinase Nek2 [EC:2.7.11.1]
    Others
      K20093 ERCC6L, PICH; DNA excision repair protein ERCC-6-like [EC:5.6.2.-]
      K22399 TRIP13; pachytene checkpoint protein 2
      K25866 NUDC; nuclear migration protein NudC
      K26093 MAD2L1BP; MAD2L1-binding protein
      K26094 SKA1; spindle and kinetochore-associated protein 1
      K26095 SKA2; spindle and kinetochore-associated protein 2
      K26096 SKA3; spindle and kinetochore-associated protein 3
      K26097 KNSTRN, SKAP; small kinetochore-associated protein
      K26098 SPDL1; protein Spindly
      K27474 MISP; mitotic interactor and substrate of PLK1
  Other centromeric chromatin formation proteins
    Shugoshin
      K11580 SGOL1; shugoshin-like 1
      K11581 SGOL2; shugoshin-like 2
      K11582 SGO1; shugoshin
    PP2A (protein phosphatase 2A)
      K04382 PPP2C; serine/threonine-protein phosphatase 2A catalytic subunit [EC:3.1.3.16]
      K03456 PPP2R1; serine/threonine-protein phosphatase 2A regulatory subunit A
      K04354 PPP2R2; serine/threonine-protein phosphatase 2A regulatory subunit B
      K11583 PPP2R3; serine/threonine-protein phosphatase 2A regulatory subunit B''
      K11584 PPP2R5; serine/threonine-protein phosphatase 2A regulatory subunit B'
Heterochromatin formation proteins
  HP1 (heterochromatin protein 1)
    K11585 CBX1, HP1B, SWI6; chromobox protein 1
    K11586 CBX3, HP1G; chromobox protein 3
    K11587 CBX5, HP1A; chromobox protein 5
  MBPs (metylated DNA binding proteins)
    K11588 MECP2; methyl CpG binding protein 2
    K11589 MBD1; methyl-CpG-binding domain protein 1
    K11590 MBD2; methyl-CpG-binding domain protein 2
    K11591 MBD3; methyl-CpG-binding domain protein 3
    K10801 MBD4; methyl-CpG-binding domain protein 4 [EC:3.2.2.-]
    K23219 MBD5; methyl-CpG-binding domain protein 5
    K10507 ZBTB33, KAISO; zinc finger and BTB domain-containing protein 33
  Other heterochromatin formation proteins
    K10779 ATRX; transcriptional regulator ATRX
    K00558 DNMT1, dcm; DNA (cytosine-5)-methyltransferase 1 [EC:2.1.1.37]
    K17398 DNMT3; DNA (cytosine-5)-methyltransferase 3 [EC:2.1.1.37]
    K17400 DNMT3L; DNA (cytosine-5)-methyltransferase 3-like
    K06067 HDAC1_2; histone deacetylase 1/2 [EC:3.5.1.98]
    K11644 SIN3A; paired amphipathic helix protein Sin3a
    K11642 CHD3, MI2A; chromodomain-helicase-DNA-binding protein 3 [EC:5.6.2.-]
    K11643 CHD4, MI2B; chromodomain-helicase-DNA-binding protein 4 [EC:5.6.2.-]
    K10752 RBBP4, HAT2, CAF1, MIS16; histone-binding protein RBBP4
    K25802 ATF7IP, MCAF; activating transcription factor 7-interacting protein
    K11421 SETDB1; [histone H3]-N6,N6-dimethyl-lysine9 N-methyltransferase [EC:2.1.1.366]
    K18494 SETDB2; [histone H3]-lysine9 N-trimethyltransferase SETDB2 [EC:2.1.1.355]
    K11419 SUV39H, CLR4; [histone H3]-lysine9 N-trimethyltransferase SUV39H [EC:2.1.1.355]
    K19532 LBR; Delta14-sterol reductase (lamin-B receptor) [EC:1.3.1.70]
    K19871 SALL; sal-like protein
    K21871 MPHOSPH8, MPP8; M-phase phosphoprotein 8
    K21872 PPHLN1; periphilin-1
    K21873 TASOR; protein TASOR
    K29005 TASOR2; protein TASOR 2
    K22591 ADNP; activity-dependent neuroprotector homeobox protein
    K22592 AHDC1; AT-hook DNA-binding motif-containing protein 1
    K22593 CHAMP1; chromosome alignment-maintaining phosphoprotein 1
    K22594 POGZ; pogo transposable element with ZNF domain
    K23113 SMCHD1; structural maintenance of chromosomes flexible hinge domain-containing protein 1
    K23220 LRIF1; ligand-dependent nuclear receptor-interacting factor 1
    K24457 SLFN12, SLFN12L; schlafen family member 12
    K24755 WDR76, CMR1; WD repeat-containing protein 76
    K28784 BAHD1; bromo adjacent homology domain-containing 1 protein
Gene silencing
  RISC (RNA-induced silencing complex)
    K11592 DICER1, DCR1; endoribonuclease Dicer [EC:3.1.26.-]
    K11593 ELF2C, AGO; eukaryotic translation initiation factor 2C
    K02156 AUB, PIWI; aubergine
    K11594 DDX3X, bel; ATP-dependent RNA helicase DDX3X [EC:5.6.2.7]
    K15333 TRM3, TARBP1; tRNA guanosine-2'-O-methyltransferase [EC:2.1.1.34]
  piRNA pathway
    K02156 AUB, PIWI; aubergine
    K18405 TDRD1_4_6_7; tudor domain-containing protein 1/4/6/7
    K18406 TDRKH, TDRD2; tudor domain-containing protein 2
    K18407 TDRD5; tudor domain-containing protein 5
    K18408 TDRD9; ATP-dependent RNA helicase TDRD9 [EC:5.6.2.5]
    K18409 TDRD12; ATP-dependent RNA helicase TDRD12 [EC:5.6.2.5]
    K18410 ASZ1, GASZ; ankyrin repeat, SAM and basic leucine zipper domain-containing protein 1
    K13982 DDX4, VASA; probable ATP-dependent RNA helicase DDX4 [EC:5.6.2.7]
    K13983 MOV10L1; RNA helicase MOV10L1 [EC:5.6.2.5]
    K18411 MAEL; protein maelstrom
    K18412 TNRC6, GW182; trinucleotide repeat-containing gene 6 protein
    K12618 XRN1, SEP1, KEM1; 5'-3' exoribonuclease 1 [EC:3.1.13.-]
    K12610 DCP1A; mRNA-decapping enzyme 1A [EC:3.-.-.-]
    K12614 DDX6, RCK, DHH1; ATP-dependent RNA helicase DDX6/DHH1 [EC:5.6.2.7]
    K18413 KRIMP; krimper
    K16862 PLD6; mitochondrial cardiolipin hydrolase [EC:3.1.4.-]
    K18414 SQU; squash
    K18415 VRET; vreteno
    K20798 HENMT1; small RNA 2'-O-methyltransferase [EC:2.1.1.386]
  RNA interference (RNAi) pathway
    RITS (RNA-induced transcriptional silencing) complex
      K11595 CHP1; chromo domain-containing protein 1
      K11593 ELF2C, AGO; eukaryotic translation initiation factor 2C
      K11597 TAS3; RNA-induced transcriptional silencing complex protein Tas3
    RDRC (RNA-directed RNA polymerase complex)
      K11699 RDR, RDRP; RNA-dependent RNA polymerase [EC:2.7.7.48]
      K11700 CID12; poly(A) RNA polymerase Cid12 [EC:2.7.7.19]
      K11701 HRR1; helicase required for RNAi-mediated heterochromatin assembly 1 [EC:5.6.2.5]
    Other gene silencing proteins
      K18416 THEX1, ERI1; 3'-5' exoribonuclease 1 [EC:3.1.-.-]
      K18417 ERI2; ERI1 exoribonuclease 2 [EC:3.1.-.-]
      K18418 ERI3, PINT1; ERI1 exoribonuclease 3 [EC:3.1.-.-]
      K29246 RH25_26_31; DEAD-box ATP-dependent RNA helicase 25/26/31 [EC:5.6.2.7]
  microRNA pathway
    Microprocessor complex
      K18419 DCGR8; microprocessor complex subunit DGCR8
      K03685 rnc, DROSHA, RNT1; ribonuclease III [EC:3.1.26.3]
    RISC loading complex
      K11592 DICER1, DCR1; endoribonuclease Dicer [EC:3.1.26.-]
      K11593 ELF2C, AGO; eukaryotic translation initiation factor 2C
      K18420 TARBP2; RISC-loading complex subunit TARBP2
      K24540 PRKRA; interferon-inducible double-stranded RNA-dependent protein kinase activator A
      K18421 R2D2; R2D2
    Other gene silencing proteins
      K14289 XPO5; exportin-5
      K18422 MOV10; helicase MOV-10 [EC:5.6.2.5]
      K09122 EXD3, NBR, MUT7; exonuclease Mut-7 [EC:3.1.-.-]
  Transposable elements
    K23203 THAP1_3; THAP domain-containing protein 1/3
    K23204 THAP2; THAP domain-containing protein 2
    K23205 THAP4; THAP domain-containing protein 4
    K23206 THAP5_8; THAP domain-containing protein 5/8
    K23207 THAP6; THAP domain-containing protein 6
    K23208 THAP7; THAP domain-containing protein 7
    K23209 THAP9; DNA transposase THAP9 [EC:2.7.7.-]
    K23210 THAP10; THAP domain-containing protein 10
    K23211 THAP11; THAP domain-containing protein 11
    K23221 NAIF1; nuclear apoptosis-inducing factor 1
    K23222 HARBI1; nuclease HARBI1 [EC:3.1.-.-]
Centrosome formation proteins
  Centriole proteins
    K16452 CCDC92; coiled-coil domain-containing protein 92
    K10289 CCNF, FBXO1; F-box protein 1 (cyclin F)
    K16453 CCP110, CEP110; centrosomal protein CEP110
    K16454 CCSAP; centriole, cilia and spindle-associated protein
    K11502 CENPJ; centromere protein J
    K16455 CEP41, TSGA14; centrosomal protein CEP41
    K16456 CEP55; centrosomal protein CEP55
    K16457 CEP76; centrosomal protein CEP76
    K16458 CEP104; centrosomal protein CEP104
    K16459 CEP120; centrosomal protein CEP120
    K16460 CEP128; centrosomal protein CEP128
    K16461 CEP135, CEP4; centrosomal protein CEP135
    K16462 CEP164; centrosomal protein CEP164
    K16463 CEP170; centrosomal protein CEP170
    K16464 CEP250, CNAP1; centrosomal protein CEP250
    K16465 CETN1; centrin-1
    K10840 CETN2; centrin-2
    K16466 CETN3, CDC31; centrin-3
    K16467 CNTLN; centlein
    K16468 CNTROB; centrobin
    K13990 FTCD; glutamate formiminotransferase / formiminotetrahydrofolate cyclodeaminase [EC:2.1.2.5 4.3.1.4]
    K16472 HYLS1; hydrolethalus syndrome protein 1
    K16475 LRRCC1, CLERC; leucine-rich repeat and coiled-coil domain-containing protein 1
    K16476 NIN; ninein
    K16477 NINL, NLP; ninein-like protein
    K16479 ODF2; outer dense fiber protein 2
    K16480 OFD1; oral-facial-digital syndrome 1 protein
    K24070 PARP1; poly [ADP-ribose] polymerase 1 [EC:2.4.2.30]
    K28005 PARP2; poly [ADP-ribose] polymerase 2 [EC:2.4.2.30]
    K16481 PCNT; pericentrin
    K01047 PLA2G, SPLA2; secretory phospholipase A2 [EC:3.1.1.4]
    K16482 POC1; centriolar protein POC1
    K16483 POC5; centrosomal protein POC5
    K16485 SAS-4; spindle assembly abnormal protein 4
    K16486 SAS-5; spindle assembly abnormal protein 5
    K16487 SAS-6, SASS6; spindle assembly abnormal protein 6
    K16488 SDCCAG8; serologically defined colon cancer antigen 8
    K16489 SFI1; protein SFI1
    K16490 SPICE1; spindle and centriole-associated protein 1
    K16491 STARD9, KIF16A; StAR-related lipid transfer protein 9
    K03164 TOP2; DNA topoisomerase II [EC:5.6.2.2]
    K10631 TOPORS; E3 ubiquitin-protein ligase Topors [EC:2.3.2.27]
  Pericentriolar materials (PCM)
    Centriolar satellite
      K16531 BBS4; Bardet-Biedl syndrome 4 protein
      K16532 CEP72; centrosomal protein CEP72
      K16533 CEP290, NPHP6; centrosomal protein CEP290
      K16534 DISC1; disrupted in schizophrenia 1 protein
      K16535 FOPNL, FOR20; lisH domain-containing protein FOPNL
      K16611 HOOK2; protein HOOK2
      K16536 HOOK3; protein HOOK3
      K16480 OFD1; oral-facial-digital syndrome 1 protein
      K06093 PARD6; partitioning defective protein 6
      K16537 PCM1; pericentriolar material 1 protein
      K16538 PIBF1, CEP90; progesterone-induced-blocking factor 1
      K16539 PLK1S1; centrosomal protein kizuna
      K06085 SSX2IP, ADIP; synovial sarcoma, X breakpoint 2 interacting protein
    Other PCM proteins
      K16540 AZI1, CEP131; 5-azacytidine-induced protein 1
      K16541 CCDC14; coiled-coil domain-containing protein 14
      K16542 CDK5RAP2; CDK5 regulatory subunit-associated protein 2
      K16543 CEP89; centrosomal protein CEP89
      K16544 CEP95; centrosomal protein CEP95
      K16545 DDHD2; phospholipase DDHD2 [EC:3.1.1.-]
      K16546 FGFR10P; FGFR1 oncogene partner
      K16594 LRRC36; leucine-rich repeat-containing protein 36
      K16547 NEDD1; protein NEDD1
      K16548 OAZ1; ornithine decarboxylase antizyme 1
      K16549 PDE4DIP; myomegalin
      K10799 TNKS; tankyrase [EC:2.4.2.30]
  Cyclins
    K06627 CCNA; cyclin-A
    K05868 CCNB1; G2/mitotic-specific cyclin-B1
    K21770 CCNB2; G2/mitotic-specific cyclin-B2
    K21771 CCNB3; G2/mitotic-specific cyclin-B3
    K21777 CCNB; G2/mitotic-specific cyclin-B, other
    K06626 CCNE; G1/S-specific cyclin-E1
    K23964 CCNQ, FAM58A; cyclin-Q
    K27905 CCNY; cyclin Y
  Kinases and associated factors
    K11481 AURKA; aurora kinase A [EC:2.7.11.1]
    K02087 CDK1, CDC2; cyclin-dependent kinase 1 [EC:2.7.11.22 2.7.11.23]
    K02206 CDK2; cyclin-dependent kinase 2 [EC:2.7.11.22]
    K08959 CSNK1D; casein kinase 1, delta [EC:2.7.11.1]
    K08960 CSNK1E; casein kinase 1, epsilon [EC:2.7.11.1]
    K16315 GSG2; serine/threonine-protein kinase haspin [EC:2.7.11.1]
    K03083 GSK3B; glycogen synthase kinase 3 beta [EC:2.7.11.26]
    K06272 ILK; integrin-linked kinase [EC:2.7.11.1]
    K05856 LCK; lymphocyte cell-specific protein tyrosine kinase [EC:2.7.10.2]
    K06631 PLK1; polo-like kinase 1 [EC:2.7.11.21]
    K08861 PLK2; polo-like kinase 2 [EC:2.7.11.21]
    K08863 PLK4; polo-like kinase 4 [EC:2.7.11.21]
    K04514 ROCK1; Rho-associated protein kinase 1 [EC:2.7.11.39]
    K17388 ROCK2; Rho-associated protein kinase 2 [EC:2.7.11.39]
    K16311 SIK2; serine/threonine-protein kinase SIK2 [EC:2.7.11.1]
    K04345 PKA; protein kinase A [EC:2.7.11.11]
    Kinase associated protein
      K16551 AKAP9, AKAP350; A-kinase anchor protein 9
      K21435 ANKRD6; ankyrin repeat domain-containing protein 6
      K24575 MPLKIP; M-phase-specific PLK1-interacting protein
      K28075 CACUL1; CDK2-associated and cullin domain-containing protein 1
      K28426 INCA1; protein INCA1
  Microtubules and associated factors
    gamma-tubulin ring complex
      K10389 TUBG; tubulin gamma
      K16569 TUBGCP2, GCP2; gamma-tubulin complex component 2
      K16570 TUBGCP3, GCP3; gamma-tubulin complex component 3
      K16571 TUBGCP4, GCP4; gamma-tubulin complex component 4
      K16572 TUBGCP5, GCP5; gamma-tubulin complex component 5
      K16573 TUBGCP6, GCP6; gamma-tubulin complex component 6
      K16574 MZT2A_B; mitotic-spindle organizing protein 2A/2B
      K16547 NEDD1; protein NEDD1
    Other tubulins
      K07374 TUBA; tubulin alpha
      K07375 TUBB; tubulin beta
      K10390 TUBD; tubulin delta
      K10391 TUBE; tubulin epsilon
    Dynactin complex
      K04648 DCTN1; dynactin 1
      K10424 DCTN2; dynactin 2
      K10425 DCTN3; dynactin 3
      K10426 DCTN4; dynactin 4
      K10427 DCTN5; dynactin 5
      K10428 DCTN6; dynactin 6
      K16575 ACTR1, ARP1; centractin
      K16576 ACTR10, ARP11; actin-related protein 10
    BRISC complex
      K20799 FAM175B, ABRO1; BRISC complex subunit Abro1
      K20776 BABAM, NBA1, MERIT40; BRISC and BRCA1-A complex member 1
      K11864 BRCC3, BRCC36; BRCA1/BRCA2-containing complex subunit 3 [EC:3.4.19.-]
      K12173 BRE, BRCC45; BRCA1-A complex subunit BRE
    Microtubule-associated proteins
      K10421 CLIP1, RSN; CAP-Gly domain-containing linker protein 1
      K16578 CLASP1_2; CLIP-associating protein 1/2
      K27704 MTCL; microtubule cross-linking factor
      K16579 DCX; neuronal migration protein doublecortin
      K10436 MAPRE; microtubule-associated protein, RP/EB family
      K19573 ATAT1, MEC17; alpha-tubulin N-acetyltransferase 1 [EC:2.3.1.108]
      K16580 SLAIN1_2; SLAIN motif-containing protein 1/2
      K20873 NEK3; serine/threonine-protein kinase Nek3 [EC:2.7.11.1]
      K23400 DCDC1; doublecortin domain-containing protein 1
      K25867 TPPP; tubulin polymerization-promoting protein [EC:3.6.5.-]
      K25872 TPPP3; tubulin polymerization-promoting protein family member 3
      K26165 CSTPP1; centriolar satellite-associated tubulin polyglutamylase complex regulator 1
      K26156 KIF18B; kinesin family member 18B
      K26787 MARVELD1; MARVEL domain-containing protein 1
      K06944 DRG1, RBG1; developmentally-regulated GTP-binding protein 1 [EC:3.6.5.-]
      K27705 DRG2, RBG2; developmentally-regulated GTP-binding protein 2 [EC:3.6.5.-]
      K28132 HEPACAM2; HEPACAM family member 2
      K28133 TEDC1; tubulin epsilon and delta complex protein 1
      K28134 TEDC2; tubulin epsilon and delta complex protein 2
  Augmin complex
    K16584 HAUS1, AUG1; HAUS augmin-like complex subunit 1
    K16585 HAUS2, AUG2; HAUS augmin-like complex subunit 2
    K16586 HAUS3, AUG3; HAUS augmin-like complex subunit 3
    K16587 HAUS4, AUG4; HAUS augmin-like complex subunit 4
    K16588 HAUS5, AUG5; HAUS augmin-like complex subunit 5
    K16589 HAUS6, AUG6; HAUS augmin-like complex subunit 6
    K16590 HAUS7, AUG7, UIP1; HAUS augmin-like complex subunit 7
    K16591 HAUS8; HAUS augmin-like complex subunit 8
    K25918 AUG8; augmin complex subunit 8
    K28920 EDE1; endosperm defective 1
  Centrosome duplication proteins
    Centriole replication proteins
      K16714 ANA1; anastral spindle 1
      K16715 ANA2; anastral spindle 2
      K02183 CALM; calmodulin
      K05866 CDC25B; M-phase inducer phosphatase 2 [EC:3.1.3.48]
      K16453 CCP110, CEP110; centrosomal protein CEP110
      K11502 CENPJ; centromere protein J
      K16717 CEP97; centrosomal protein CEP97
      K16461 CEP135, CEP4; centrosomal protein CEP135
      K16728 CEP152, ASL; centrosomal protein CEP152
      K10840 CETN2; centrin-2
      K16718 CNN; centrosomin
      K16468 CNTROB; centrobin
      K16480 OFD1; oral-facial-digital syndrome 1 protein
      K16719 KANSL3, RCD1; regulatory NSL complex subunit 3
      K16720 RCD2; reduction in cnn dots 2
      K16721 RCD4; reduction in cnn dots 4
      K16485 SAS-4; spindle assembly abnormal protein 4
      K16487 SAS-6, SASS6; spindle assembly abnormal protein 6
      K16722 SPD2; spindle-defective protein 2
      K16724 STIL; SCL-interrupting locus protein
    Regulators of centriole replication
      K10605 BRCA1; breast cancer type 1 susceptibility protein [EC:2.3.2.27]
      K10683 BARD1; BRCA1-associated RING domain protein 1
      K19788 OLA1; obg-like ATPase 1
      K16542 CDK5RAP2; CDK5 regulatory subunit-associated protein 2
      K16457 CEP76; centrosomal protein CEP76
      K16725 CEP192; centrosomal protein CEP192
